APAF1
Organism: Homo sapiens
Identifier: O14727
Protein name: Apoptotic protease-activating factor 1

Regulation collected from pathway and interaction resources:
- CYCS (Cytochrome c) activates APAF1 [BioGRID, Cui2007, HINT, HPRD, IntAct, KEGG, Macrophage, SIGNOR, SPIKE, Wang; PMID 9267021, 10206961, 16271896, 12147322, 10329646, 10364241, 10393175, 10722681, 10940292, 11112785, 11753565, 9390557, 15829969, 15907471, 16977332, 10578178, 16713569]
- ACHE (Acetylcholinesterase) activates APAF1 [ACSN, Cui2007, Wang; PMID 11864614, 12522243, 14622304, 15087373, 17377525, 18439902]
- ANP32A (Acidic leucine-rich nuclear phosphoprotein 32 family member A) activates APAF1 [ACSN, CA1, Cui2007, Wang; PMID 11864614, 12522243, 14622304, 15087373, 17377525, 18439902]
- E2F1 (Transcription factor E2F1) activates APAF1 [ACSN, SPIKE, Wang; PMID 11389439, 11559530, 11591730, 12149244, 18319725]
- BCL2L1 (Bcl-2-like protein 1) inhibits (majority of sources) or activates APAF1 [Cui2007, HPRD, SIGNOR, SPIKE, Wang; PMID 12963020, 9488720, 9539746, 10811864]
- TP53 (Cellular tumor antigen p53) activates APAF1 [ACSN, SPIKE, Wang; PMID 11389439, 11559530, 11591730, 11423996]
- CASP3 (Caspase-3) activates (majority of sources) or inhibits APAF1 [Cui2007, HPRD, InnateDB, IntAct, Lit-BM-17, SPIKE, Wang; PMID 11550094, 12874265, 21827945]
- COX5B (Cytochrome c oxidase subunit 5B, mitochondrial) activates APAF1 [CA1, Cui2007, Wang; PMID 9267021, 9390557]
- HSPA1A (Heat shock 70 kDa protein 1A) inhibits APAF1 [DOMINO, HPRD, SIGNOR, SPIKE; PMID 10934467, 16713569]
- NLRP1 (NACHT, LRR and PYD domains-containing protein 1) activates APAF1 [Cui2007, DeathDomain, HPRD, Wang; PMID 11113115, 17418785]
- RPS6KA1 (Ribosomal protein S6 kinase alpha-1) acts on APAF1 [PhosphoSite, REACH, Sparser, iPTMnet; PMID 22246185, 29511177]
- XIAP (E3 ubiquitin-protein ligase XIAP) inhibits APAF1 [HINT, InnateDB, Wang; PMID 11230124, 12181739]
- APIP (Methylthioribulose-1-phosphate dehydratase) inhibits APAF1 [Cui2007, HPRD, Lit-BM-17, SIGNOR, SPIKE, Wang; PMID 15262985]
- AVEN (Cell death regulator Aven) inhibits APAF1 [Cui2007, HPRD, SPIKE, Wang; PMID 10949025]
- BAX (Apoptosis regulator BAX) activates APAF1 [SPIKE; PMID 11709054]
- BIRC5+LAMTOR5 complex inhibits APAF1 [SPIKE; PMID 12773388]
- CARD8 (Caspase recruitment domain-containing protein 8) inhibits APAF1 [SPIKE; PMID 11408476]
- EIF2AK3 (Eukaryotic translation initiation factor 2-alpha kinase 3) inhibits APAF1 [SPIKE; PMID 16595687]
- EIF4G2 (Eukaryotic translation initiation factor 4 gamma 2) activates APAF1 [SPIKE; PMID 11943866]
- HSP90AB1 (Heat shock protein HSP 90-beta) inhibits APAF1 [SIGNOR; PMID 10944114]
- HSPA4 (Heat shock 70 kDa protein 4) inhibits APAF1 [BioGRID, Cui2007, Wang; PMID 22143029]
- Signalling regulators without a cited paper, each activates APAF1: ACTG1, ARFIP2, CASP10, CDK5, CFL2, DIAPH1, LIMK1, RAC1, UACA, WASF1, WASF2, WASF3 [Cui2007, Wang]; DIABLO, SUCLA2, TFDP1, TFDP2 [Wang]
- Signalling regulators without a cited paper, each inhibits APAF1: AIP, BCL2, HSP90AA1, TFF1, TFF2 [Cui2007, Wang]; AKT1, BIRC2, BIRC3, BIRC5, E2F7, E2F8 [Wang]
- E2F1 (Transcription factor E2F1) induces transcription of APAF1 [DoRothEA-A, ExTRI, HTRI, HTRIdb, NTNU.Curated, PAZAR, Pavlidis2021, RegNetwork, TFactS, TRED, TRRUST, DoRothEA confidence A; PMID 11389439, 12149244, 12766778, 15972851, 17600109, 18056406, 18093951, 18524851, 18951482]
- TP53 (Cellular tumor antigen p53) induces transcription of APAF1 [DoRothEA-reviews, ExTRI, HOCOMOCO, JASPAR, KEGG, NTNU.Curated, RegNetwork, TFactS, TRED, TRRUST, DoRothEA confidence A; PMID 11389439, 11559530, 11591730, 11896574, 12883670, 15077176, 15972851, 17043642, 18951482]
- AR (Androgen receptor) regulates transcription of APAF1 [HTRIdb; PMID 20610535]
- E2F6 (Transcription factor E2F6) represses transcription of APAF1 [ExTRI, NTNU.Curated, TFactS, TRRUST, DoRothEA confidence A; PMID 17600109]
- HDAC2 (Histone deacetylase 2) represses transcription of APAF1 [TRRUST; PMID 18834886]
- SP1 (Transcription factor Sp1) induces transcription of APAF1 [ARACNe-GTEx, TRRUST, DoRothEA confidence D; PMID 15972851]
- hsa-miR-21 targets the mRNA of APAF1 [miRTarBase, miRecords; PMID 18829576, 27021436, 17991735]
- hsa-miR-221 targets the mRNA of APAF1 [miRTarBase, ncRDeathDB; PMID 23630541, 25586265, 22157681]
- hsa-miR-23a-3p targets the mRNA of APAF1 [miRTarBase, ncRDeathDB; PMID 24952592, 25701323]
- hsa-miR-133a-3p targets the mRNA of APAF1 [ncRDeathDB; PMID 25658461]
- hsa-miR-133a-5p targets the mRNA of APAF1 [ncRDeathDB; PMID 25658461]
- hsa-miR-155* targets the mRNA of APAF1 [ncRDeathDB; PMID 22996741]
- hsa-miR-155-5p targets the mRNA of APAF1 [ncRDeathDB; PMID 22996741]
- hsa-miR-221* targets the mRNA of APAF1 [ncRDeathDB; PMID 22157681]
- hsa-miR-222-3p targets the mRNA of APAF1 [ncRDeathDB; PMID 22157681]
- hsa-miR-222-5p targets the mRNA of APAF1 [ncRDeathDB; PMID 22157681]
- hsa-miR-23a* targets the mRNA of APAF1 [ncRDeathDB; PMID 25701323]
- hsa-miR-27a targets the mRNA of APAF1 [miRTarBase; PMID 31452277]
- Small molecules without a cited paper, each acts on APAF1: 31703 [CancerDrugsDB]
- PANDA acts on APAF1 [ncRDeathDB; PMID 21642992]
- Phosphorylation at Ser268 by RPS6KA1 [PhosphoSite, REACH, Sparser; PMID 29511177]
- Phosphorylation at Ser357 by RPS6KA1 [PhosphoSite]
- Binding partners, no direction known: ACTN1 [Cui2007, Wang]; APAF1 [HINT, NetPath; PMID 15829969, 23521171, 25313070, 26543158, 27697150, 28111022, 28143931, 10376594]; ATP8A2 [Cui2007, Wang]; HSPA1B [DOMINO, SPIKE; PMID 10934467]; PPP1CA [HPRD, InnateDB, Lit-BM-17, SPIKE; PMID 17274640, 17145710]; PXN [Cui2007, Wang]; TLN1 [Cui2007, Wang]

Intercellular roles and location: ecm, extracellular, intracellular
SIGNOR pathways: Alzheimer; COVID-19 Causal Network; Death Receptor Signaling; Mitochondrial Control of Apoptosis; SARS-COV APOPTOSIS
NetPath pathways: Tumor necrosis factor (TNF) alpha